Lmcd1 (MGI:MGI:1353635)
GO-CAM causal activity model. Organism: Mus musculus.

Annotated activities:
- Lmcd1 acts causally upstream of or within negative regulation of transcription by RNA polymerase II [genetic interaction: PMID 16199866]
- Lmcd1 has protein binding; input Gata6 [physical interaction: PMID 16199866]
- Lmcd1 has transcription corepressor activity [direct assay: PMID 16199866]
Other statements:
- Lmcd1 (located in nucleus (part of heart; part of epithelial cell of lung)) [direct assay: PMID 16199866]
- Lmcd1 (located in nucleus (part of lung; part of epithelial cell of lung)) [direct assay: PMID 16199866]